Organism: Francisella tularensis subsp. mediasiatica (strain FSC147)

Sub-pathway: UMP from uracil
Step 1 of 1: Uracil phosphoribosyltransferase, gene upp (FTM_1366), UniProt B2SDI9, EC 2.4.2.9
  UMP + diphosphate = 5-phospho-alpha-D-ribose 1-diphosphate + uracil [RHEA:13017]
  Cofactors: Mg(2+)
  Regulation: Allosterically activated by GTP.
  Evidence for the pathway: by sequence model

Pathway: UMP biosynthesis via salvage pathway (pyrimidine metabolism) in Francisella tularensis subsp. mediasiatica (strain FSC147).
